TENM3-AS1 (Homo sapiens): relations recorded in Comparative Toxicogenomics Database

TENM3-AS1 is affected by 2,2',5,5'-tetrachlorobiphenyl [PMID 36804509]; S-(1,2-dichlorovinyl)-L-cysteine [PMID 35811015]; acrylamide [PMID 32763439]; benzo[a]pyrene [PMID 27901495]; lipopolysaccharide [PMID 35811015]; triclosan [PMID 30510588].